Pathway figure: Metabolic rewiring of the hypertensive kidney
Paper: Metabolic rewiring of the hypertensive kidney. Markus M Rinschen, et al. Sci Signal. ;12(611):eaax9760. PMC7273358, Fig. 6. |
Text mining of the figure suggests these Homo sapiens genes: BCAT2, ECI1, DLD, DBT, AKR1C1, ACADM, ACADS, IVD, ECHS1, EHHADH, ACOX1, AUH, HIBCH, CA1, ABAT, HSD17B10, ACAT1, ACAT2, ACSF3, NPY, EXOSC8, FOXP3, PRL, HGF, RPTOR, GCG, FOS, CRTC1, CNBP, FOXO3, GLB1, PTK2B, FGF21, KRT12, SNCA, PRNP, EPAS1, CYCS, TGFB1, MIF, KNG1, MTOR, ELN, RNASE1, RHO, TPM3, FASN, JUN, MYC, TP53, PTH, APOB, SREBF1, APOE, HIF1A, CAT, AKT1, LEP, EGFR, MAPK8, IGF1, ALB, TNF, NLRP3, INS, ACD, FN1, PTGS2, APP, MAPK3, HMGCR, SCD, PPARA, LPL, IFNG, CASP3, IGHE, IL17A, CCK, MAPK14, PPARG, CD36, VEGFA, IL10, MMP9, VCAM1, LDLR, BCL2, TLR4, PPARD, IL2, SERPINE1, TRPV1, CRP, CDKN1A, PGF, NFE2L2, IL4

Caption: A. Mapping of protein and metabolite abundance on the KEGG pathway “fatty acid degradation”. Logarithmized and normalized fold changes of abundance of metabolites and protein complexes were mapped on the KEGG pathway “fatty acid degradation”. The left square shows the abundance at day 7 and the right square the abundance at day 21 as compared to control. Blue circles represent decreased metabolites. The entire maps are presented in . The color code and figure legend also applies to (B). Members of the degrading enzyme complexes are labeled with their respective gene symbol. B. Mapping of protein and metabolite abundance on the KEGG pathway “leucine, isoleucine and valine degradation”. Panel legend is the same as in (A). C. Metabolites were fed into a Natural Language Processing software, and active relationships recognized by the program were depicted as a network.
